# hsa-miR-4433a-3p

Organism: Mus musculus
Source: miRTarBase
Content: experimentally tested microRNA to target interactions; genes are those of the organism named

Weak evidence from HITS-CLIP聽, PMID 24038734 (9):
Serping1 Lhx4 Aldoa Kras Mill2 Socs6 Dnajc6 Vsig2 Acbd7
